Protein: Nup210 (nucleoporin 210)
Organism: Rattus norvegicus
Source: PhosphoSitePlus regulatory sites
Protein type: Membrane protein, integral; Nucleoporin
UniProt: P11654

Modified sites with a known effect (1):
- S1880 phosphorylation: SPPSGLWsPAYASH_ | function: molecular association, regulation; intracellular localization | note: regulation of binding and recruitment of NUP210 to nuclear pore complex;  Mitotic phosphorylation dissociates NUP210 from the NPC. | PMID 17559836
